Reaction: beta-D-glucose (MNXM1364060) + Asn(-b1)GlcNAc(4-b1)GlcNAc(4-b1)Man[(6-a1)Man[(6-a1)Man(2-a1)Man](3-a1)Man(2-a1)Man](3-a1)Man(2-a1)Man(2-a1)Man(3-a1)Glc (MNXM147046) = Asn(-b1)GlcNAc(4-b1)GlcNAc(4-b1)Man[(6-a1)Man[(6-a1)Man(2-a1)Man](3-a1)Man(2-a1)Man](3-a1)Man(2-a1)Man(2-a1)Man(3-a1)Glc(3-a1)Glc (MNXM147047) + H2O (WATER)
Not balanced or not checked.
Compounds:
- beta-D-glucose (MNXM1364060; chebi:15903), C6H12O6, charge 0, SMILES OC[C@H]1O[C@@H](O)[C@H](O)[C@@H](O)[C@@H]1O
- Asn(-b1)GlcNAc(4-b1)GlcNAc(4-b1)Man[(6-a1)Man[(6-a1)Man(2-a1)Man](3-a1)Man(2-a1)Man](3-a1)Man(2-a1)Man(2-a1)Man(3-a1)Glc (MNXM147046; biggM:asnglcnacglcnacman_man_manman_manman_manmanmanglc)
- Asn(-b1)GlcNAc(4-b1)GlcNAc(4-b1)Man[(6-a1)Man[(6-a1)Man(2-a1)Man](3-a1)Man(2-a1)Man](3-a1)Man(2-a1)Man(2-a1)Man(3-a1)Glc(3-a1)Glc (MNXM147047; biggM:asnglcnacglcnacman_man_manman_manman_manmanmanglcglc)
- H2O (WATER; mnx:WATER), H2O, charge 0, SMILES [H]O[H]

The same reaction in each source database:
- BiGG: D-Glucose + Asn(-b1)GlcNAc(4-b1)GlcNAc(4-b1)Man[(6-a1)Man[(6-a1)Man(2-a1)Man](3-a1)Man(2-a1)Man](3-a1)Man(2-a1)Man(2-a1)Man(3-a1)Glc = H2O H2O + Asn(-b1)GlcNAc(4-b1)GlcNAc(4-b1)Man[(6-a1)Man[(6-a1)Man(2-a1)Man](3-a1)Man(2-a1)Man](3-a1)Man(2-a1)Man(2-a1)Man(3-a1)Glc(3-a1)Glc
- ModelSEED: H2O + Asn(-b1)GlcNAc(4-b1)GlcNAc(4-b1)Man[(6-a1)Man[(6-a1)Man(2-a1)Man](3-a1)Man(2-a1)Man](3-a1)Man(2-a1)Man(2-a1)Man(3-a1)Glc(3-a1)Glc = beta-D-Glucose + Asn(-b1)GlcNAc(4-b1)GlcNAc(4-b1)Man[(6-a1)Man[(6-a1)Man(2-a1)Man](3-a1)Man(2-a1)Man](3-a1)Man(2-a1)Man(2-a1)Man(3-a1)Glc

Names: Glucan 1,3-alpha-glucosidase (asnglcnacglcnacman(man(manman)manman)manmanmanglc) (glc-B); glucan 1,3-alpha-glucosidase (asnglcnacglcnacman(man(manman)manman)manmanmanglc) (glc-B); R_MG2B

Source identifiers: BiGG MG2B, ModelSEED rxn35304
MetaNetX MNXR138596
